YER076C (SGD:S000000878)
GO-CAM causal activity model. Organism: Saccharomyces cerevisiae S288C.

Annotated activities:
- YER076C has no recorded molecular function [GO_REF:0000015]
- YER076C has no recorded biological process [GO_REF:0000015]
Other statements:
- YER076C (located in endoplasmic reticulum) [PMID 26928762]
- YER076C (located in mitochondrion) [PMID 16823961]